Organism: Desulfosudis oleivorans (strain DSM 6200 / JCM 39069 / Hxd3) (Desulfococcus oleovorans)

Sub-pathway: D-glyceraldehyde 3-phosphate and beta-D-fructose 6-phosphate from D-ribose 5-phosphate and D-xylulose 5-phosphate (non-oxidative stage)
Step 2 of 3: Transaldolase, gene tal (Dole_2486), UniProt A8ZW56, EC 2.2.1.2
  D-sedoheptulose 7-phosphate + D-glyceraldehyde 3-phosphate = D-erythrose 4-phosphate + beta-D-fructose 6-phosphate [RHEA:17053]
  Location: Cytoplasm
  Function: Transaldolase involved in the non-oxidative phase in the pentose phosphate pathway. Catalyzes the reversible conversion of sedoheptulose-7-phosphate and D-glyceraldehyde 3-phosphate into erythrose-4-phosphate and beta-D-fructose 6-phosphate. Transaldolase is important for the balance of metabolites in the pentose-phosphate pathway.
  Evidence for the pathway: by sequence model

Pathway: pentose phosphate pathway (carbohydrate degradation) in Desulfosudis oleivorans (strain DSM 6200 / JCM 39069 / Hxd3) (Desulfococcus oleovorans).
